(S)-liquiritigenin
Type: natural product

Targets:
Estrogen receptor-β [ESR2] (agonist, selective; pEC50 7.4; human; PMID 18177995)
TRPM3 [TRPM3] (channel blocker; pIC50 5.2; human; PMID 24006495)